Pathway: malonyl-CoA biosynthesis
Organism: Paracoccus denitrificans (strain Pd 1222)

Class: Lipid metabolism

Sub-pathway: malonyl-CoA from acetyl-CoA
Step 1 of 1: Acetyl-coenzyme A carboxylase carboxyl transferase subunit alpha, gene accA (Pden_2339), UniProt A1B4I6, EC 2.1.3.15
  N(6)-carboxybiotinyl-L-lysyl-[protein] + acetyl-CoA = N(6)-biotinyl-L-lysyl-[protein] + malonyl-CoA [RHEA:54728]
  Location: Cytoplasm
  Function: Component of the acetyl coenzyme A carboxylase (ACC) complex. First, biotin carboxylase catalyzes the carboxylation of biotin on its carrier protein (BCCP) and then the CO(2) group is transferred by the carboxyltransferase to acetyl-CoA to form malonyl-CoA.
  Evidence for the pathway: by sequence model
